Regulator: trimetrexate
Type: chemical
Organism: Homo sapiens
Identifier: CHEBI:9737

Targets:
1. trimetrexate (chemical) down-regulates the activity of DHFR by chemical inhibition. PMID 7981057